Type: small molecule
Organism: Homo sapiens

Targets:
[this small molecule] is a component of U3 snoRNP (complex). PMID 29414516

Regulator: small nucleolar RNA
Identifier: ChEBI:133334